Curated chemical-gene interactions, Comparative Toxicogenomics Database (part 1 of 7)
Organism: Homo sapiens

Interactions in context:
- [[Reactive Oxygen Species results in increased oxidation of the compound] which results in decreased expression of THY1-AS1 mRNA] which results in increased expression of AAK1 mRNA (PMID 33656867)
- [[Hydroxyl Radical results in increased oxidation of the compound] which results in increased expression of ACBD3-AS1 mRNA] which results in increased expression of ACBD3 mRNA (PMID 33656867)
- [[Ozone results in increased oxidation of the compound] which results in increased expression of ACBD3-AS1 mRNA] which results in increased expression of ACBD3 mRNA (PMID 33656867)
- [Hydroxyl Radical results in increased oxidation of the compound] which results in increased expression of ACBD3-AS1 mRNA (PMID 33656867)
- [Ozone results in increased oxidation of the compound] which results in increased expression of ACBD3-AS1 mRNA (PMID 33656867)
- [[Reactive Oxygen Species results in increased oxidation of the compound] which results in increased expression of PICART1 mRNA] which results in increased expression of ACHE mRNA (PMID 33656867)
- [Ozone results in increased oxidation of the compound] which results in increased expression of ADIRF-AS1 mRNA (PMID 33656867)
- [[Ozone results in increased oxidation of the compound] which results in increased expression of ADIRF-AS1 mRNA] which results in increased expression of MMRN2 mRNA (PMID 33656867)
- [[Hydroxyl Radical results in increased oxidation of the compound] which results in increased expression of OSGEPL1-AS1 mRNA] which results in increased expression of ANKAR mRNA (PMID 33656867)
- [[Hydroxyl Radical results in increased oxidation of the compound] which results in increased expression of ARAP1-AS1 mRNA] which results in increased expression of ARAP1 mRNA (PMID 33656867)
- [[Ozone results in increased oxidation of the compound] which results in increased expression of ARAP1-AS1 mRNA] which results in increased expression of ARAP1 mRNA (PMID 33656867)
- [[Ozone results in increased oxidation of the compound] which results in increased expression of ARAP1-AS2 mRNA] which results in increased expression of ARAP1 mRNA (PMID 33656867)
- [Hydroxyl Radical results in increased oxidation of the compound] which results in increased expression of ARAP1-AS1 mRNA (PMID 33656867)
- [Ozone results in increased oxidation of the compound] which results in increased expression of ARAP1-AS1 mRNA (PMID 33656867)
- [Ozone results in increased oxidation of the compound] which results in increased expression of ARAP1-AS2 mRNA (PMID 33656867)
- [[Reactive Oxygen Species results in increased oxidation of the compound] which results in decreased expression of THY1-AS1 mRNA] which results in increased expression of ARHGAP30 mRNA (PMID 33656867)
- [[Reactive Oxygen Species results in increased oxidation of the compound] which results in increased expression of DLGAP1-AS2 mRNA] which results in decreased expression of ARLN mRNA (PMID 33656867)
- [[Reactive Oxygen Species results in increased oxidation of the compound] which results in increased expression of DLGAP1-AS2 mRNA] which results in increased expression of BEX2 mRNA (PMID 33656867)
- [[Reactive Oxygen Species results in increased oxidation of the compound] which results in increased expression of DLGAP1-AS2 mRNA] which results in increased expression of C5AR1 mRNA (PMID 33656867)
- [[Hydroxyl Radical results in increased oxidation of the compound] which results in increased expression of CATIP-AS1 mRNA] which results in increased expression of CATIP mRNA (PMID 33656867)
- [[Ozone results in increased oxidation of the compound] which results in increased expression of CATIP-AS1 mRNA] which results in increased expression of CATIP mRNA (PMID 33656867)
- [Hydroxyl Radical results in increased oxidation of the compound] which results in increased expression of CATIP-AS1 mRNA (PMID 33656867)
- [Ozone results in increased oxidation of the compound] which results in increased expression of CATIP-AS1 mRNA (PMID 33656867)
- [[Hydroxyl Radical results in increased oxidation of the compound] which results in increased expression of CCDC183-AS1 mRNA] which results in increased expression of CCDC183 mRNA (PMID 33656867)
- [[Ozone results in increased oxidation of the compound] which results in increased expression of CCDC183-AS1 mRNA] which results in increased expression of CCDC183 mRNA (PMID 33656867)
- [Hydroxyl Radical results in increased oxidation of the compound] which results in increased expression of CCDC183-AS1 mRNA (PMID 33656867)
- [Ozone results in increased oxidation of the compound] which results in increased expression of CCDC183-AS1 mRNA (PMID 33656867)
- [[Reactive Oxygen Species results in increased oxidation of the compound] which results in increased expression of DLGAP1-AS2 mRNA] which results in decreased expression of CDH2 mRNA (PMID 33656867)
- [[Reactive Oxygen Species results in increased oxidation of the compound] which results in increased expression of LINC01679 mRNA] which results in increased expression of CELF3 mRNA (PMID 33656867)
- [[Hydroxyl Radical results in increased oxidation of the compound] which results in increased expression of DNM1P35 mRNA] which results in increased expression of CIMAP1C mRNA (PMID 33656867)
- [[Ozone results in increased oxidation of the compound] which results in increased expression of DNM1P35 mRNA] which results in increased expression of CIMAP1C mRNA (PMID 33656867)
- [[Hydroxyl Radical results in increased oxidation of the compound] which results in decreased expression of COL4A2-AS1 mRNA] which results in decreased expression of COL4A2 mRNA (PMID 33656867)
- [[Ozone results in increased oxidation of the compound] which results in decreased expression of COL4A2-AS2 mRNA] which results in decreased expression of COL4A2 mRNA (PMID 33656867)
- [Hydroxyl Radical results in increased oxidation of the compound] which results in decreased expression of COL4A2-AS1 mRNA (PMID 33656867)
- [Ozone results in increased oxidation of the compound] which results in decreased expression of COL4A2-AS2 mRNA (PMID 33656867)
- [[Reactive Oxygen Species results in increased oxidation of the compound] which results in increased expression of PINCR mRNA] which results in increased expression of COL7A1 mRNA (PMID 33656867)
- [[Hydroxyl Radical results in increased oxidation of the compound] which results in decreased expression of CORO1A-AS1 mRNA] which results in decreased expression of CORO1A mRNA (PMID 33656867)
- [[Ozone results in increased oxidation of the compound] which results in decreased expression of CORO1A-AS1 mRNA] which results in decreased expression of CORO1A mRNA (PMID 33656867)
- [Hydroxyl Radical results in increased oxidation of the compound] which results in decreased expression of CORO1A-AS1 mRNA (PMID 33656867)
- [Ozone results in increased oxidation of the compound] which results in decreased expression of CORO1A-AS1 mRNA (PMID 33656867)
- [Hydroxyl Radical results in increased oxidation of the compound] which results in increased expression of CSRP3-AS1 mRNA (PMID 33656867)
- [[Hydroxyl Radical results in increased oxidation of the compound] which results in increased expression of CSRP3-AS1 mRNA] which results in increased expression of E2F8 mRNA (PMID 33656867)
- [Ozone results in increased oxidation of the compound] which results in increased expression of CSRP3-AS1 mRNA (PMID 33656867)
- [[Ozone results in increased oxidation of the compound] which results in increased expression of CSRP3-AS1 mRNA] which results in increased expression of E2F8 mRNA (PMID 33656867)
- [[Hydroxyl Radical results in increased oxidation of the compound] which results in decreased expression of DDIT4-AS1 mRNA] which results in decreased expression of DDIT4 mRNA (PMID 33656867)
- [[Ozone results in increased oxidation of the compound] which results in decreased expression of DDIT4-AS1 mRNA] which results in decreased expression of DDIT4 mRNA (PMID 33656867)
- [Hydroxyl Radical results in increased oxidation of the compound] which results in decreased expression of DDIT4-AS1 mRNA (PMID 33656867)
- [Ozone results in increased oxidation of the compound] which results in decreased expression of DDIT4-AS1 mRNA (PMID 33656867)
- [Reactive Oxygen Species results in increased oxidation of the compound] which results in decreased expression of DDIT4-AS1 mRNA (PMID 33656867)
- [[Reactive Oxygen Species results in increased oxidation of the compound] which results in decreased expression of DDIT4-AS1 mRNA] which results in decreased expression of NPR3 mRNA (PMID 33656867)
- [[Reactive Oxygen Species results in increased oxidation of the compound] which results in decreased expression of DDIT4-AS1 mRNA] which results in decreased expression of ZNF385D mRNA (PMID 33656867)
- [[Reactive Oxygen Species results in increased oxidation of the compound] which results in decreased expression of DDIT4-AS1 mRNA] which results in increased expression of HOXB9 mRNA (PMID 33656867)
- [[Reactive Oxygen Species results in increased oxidation of the compound] which results in decreased expression of DDIT4-AS1 mRNA] which results in increased expression of KCNC4 mRNA (PMID 33656867)
- [[Reactive Oxygen Species results in increased oxidation of the compound] which results in decreased expression of DDIT4-AS1 mRNA] which results in increased expression of PGPEP1 mRNA (PMID 33656867)
- [[Reactive Oxygen Species results in increased oxidation of the compound] which results in decreased expression of DDIT4-AS1 mRNA] which results in increased expression of POPDC2 mRNA (PMID 33656867)
- [[Reactive Oxygen Species results in increased oxidation of the compound] which results in decreased expression of DDIT4-AS1 mRNA] which results in increased expression of PSMB11 mRNA (PMID 33656867)
- [[Reactive Oxygen Species results in increased oxidation of the compound] which results in decreased expression of DDIT4-AS1 mRNA] which results in increased expression of RIIAD1 mRNA (PMID 33656867)
- [[Reactive Oxygen Species results in increased oxidation of the compound] which results in decreased expression of DDIT4-AS1 mRNA] which results in increased expression of SSTR5 mRNA (PMID 33656867)
- [[Reactive Oxygen Species results in increased oxidation of the compound] which results in decreased expression of DDIT4-AS1 mRNA] which results in increased expression of TP53I11 mRNA (PMID 33656867)
- [[Reactive Oxygen Species results in increased oxidation of the compound] which results in decreased expression of DDIT4-AS1 mRNA] which results in increased expression of WNT9A mRNA (PMID 33656867)
- [[Reactive Oxygen Species results in increased oxidation of the compound] which results in decreased expression of DDIT4-AS1 mRNA] which results in increased expression of ZBTB5 mRNA (PMID 33656867)
- [[Hydroxyl Radical results in increased oxidation of the compound] which results in increased expression of DDX59-AS1 mRNA] which results in increased expression of DDX59 mRNA (PMID 33656867)
- [[Ozone results in increased oxidation of the compound] which results in increased expression of DDX59-AS1 mRNA] which results in increased expression of DDX59 mRNA (PMID 33656867)
- [Hydroxyl Radical results in increased oxidation of the compound] which results in increased expression of DDX59-AS1 mRNA (PMID 33656867)
- [Ozone results in increased oxidation of the compound] which results in increased expression of DDX59-AS1 mRNA (PMID 33656867)
- [[Hydroxyl Radical results in increased oxidation of the compound] which results in increased expression of DLGAP1-AS2 mRNA] which results in increased expression of DLGAP1 mRNA (PMID 33656867)
- [[Ozone results in increased oxidation of the compound] which results in increased expression of DLGAP1-AS2 mRNA] which results in increased expression of DLGAP1 mRNA (PMID 33656867)
- [Hydroxyl Radical results in increased oxidation of the compound] which results in increased expression of DLGAP1-AS2 mRNA (PMID 33656867)
- [Ozone results in increased oxidation of the compound] which results in increased expression of DLGAP1-AS2 mRNA (PMID 33656867)
- [Reactive Oxygen Species results in increased oxidation of the compound] which results in increased expression of DLGAP1-AS2 mRNA (PMID 33656867)
- [[Reactive Oxygen Species results in increased oxidation of the compound] which results in increased expression of DLGAP1-AS2 mRNA] which results in decreased expression of EGLN3 mRNA (PMID 33656867)
- [[Reactive Oxygen Species results in increased oxidation of the compound] which results in increased expression of DLGAP1-AS2 mRNA] which results in decreased expression of METRN mRNA (PMID 33656867)
- [[Reactive Oxygen Species results in increased oxidation of the compound] which results in increased expression of DLGAP1-AS2 mRNA] which results in decreased expression of NPR3 mRNA (PMID 33656867)
- [[Reactive Oxygen Species results in increased oxidation of the compound] which results in increased expression of DLGAP1-AS2 mRNA] which results in decreased expression of S100A2 mRNA (PMID 33656867)
- [[Reactive Oxygen Species results in increased oxidation of the compound] which results in increased expression of DLGAP1-AS2 mRNA] which results in increased expression of INHBA mRNA (PMID 33656867)
- [[Reactive Oxygen Species results in increased oxidation of the compound] which results in increased expression of DLGAP1-AS2 mRNA] which results in increased expression of IQSEC3 mRNA (PMID 33656867)
- [[Reactive Oxygen Species results in increased oxidation of the compound] which results in increased expression of DLGAP1-AS2 mRNA] which results in increased expression of IRGQ mRNA (PMID 33656867)
- [[Reactive Oxygen Species results in increased oxidation of the compound] which results in increased expression of DLGAP1-AS2 mRNA] which results in increased expression of KIAA1614 mRNA (PMID 33656867)
- [[Reactive Oxygen Species results in increased oxidation of the compound] which results in increased expression of DLGAP1-AS2 mRNA] which results in increased expression of NYAP1 mRNA (PMID 33656867)
- [[Reactive Oxygen Species results in increased oxidation of the compound] which results in increased expression of DLGAP1-AS2 mRNA] which results in increased expression of SEMA3G mRNA (PMID 33656867)
- [[Reactive Oxygen Species results in increased oxidation of the compound] which results in increased expression of DLGAP1-AS2 mRNA] which results in increased expression of ZNF114 mRNA (PMID 33656867)
- [[Reactive Oxygen Species results in increased oxidation of the compound] which results in increased expression of DLGAP1-AS2 mRNA] which results in increased expression of ZNF662 mRNA (PMID 33656867)
- [Hydroxyl Radical results in increased oxidation of the compound] which results in increased expression of DNM1P35 mRNA (PMID 33656867)
- [Ozone results in increased oxidation of the compound] which results in increased expression of DNM1P35 mRNA (PMID 33656867)
- [[Hydroxyl Radical results in increased oxidation of the compound] which results in increased expression of DNMT3L-AS1 mRNA] which results in increased expression of DNMT3L mRNA (PMID 33656867)
- [[Ozone results in increased oxidation of the compound] which results in increased expression of DNMT3L-AS1 mRNA] which results in increased expression of DNMT3L mRNA (PMID 33656867)
- [Hydroxyl Radical results in increased oxidation of the compound] which results in increased expression of DNMT3L-AS1 mRNA (PMID 33656867)
- [[Hydroxyl Radical results in increased oxidation of the compound] which results in increased expression of DNMT3L-AS1 mRNA] which results in increased expression of ICOSLG mRNA (PMID 33656867)
- [Ozone results in increased oxidation of the compound] which results in increased expression of DNMT3L-AS1 mRNA (PMID 33656867)
- [[Ozone results in increased oxidation of the compound] which results in increased expression of DNMT3L-AS1 mRNA] which results in increased expression of ICOSLG mRNA (PMID 33656867)
- [[Hydroxyl Radical results in increased oxidation of the compound] which results in increased expression of LINC02019 mRNA] which results in increased expression of DOCK3 mRNA (PMID 33656867)
- [[Hydroxyl Radical results in increased oxidation of the compound] which results in decreased expression of TM4SF19-AS1 mRNA] which results in increased expression of DYNLT2B mRNA (PMID 33656867)
- [[Reactive Oxygen Species results in increased oxidation of the compound] which results in increased expression of LINC01629 mRNA] which results in decreased expression of EPB41L1 mRNA (PMID 33656867)
- [[Hydroxyl Radical results in increased oxidation of the compound] which results in increased expression of TNRC6B-DT mRNA] which results in increased expression of FAM83F mRNA (PMID 33656867)
- [[Ozone results in increased oxidation of the compound] which results in increased expression of TNRC6B-DT mRNA] which results in increased expression of FAM83F mRNA (PMID 33656867)
- [[Hydroxyl Radical results in increased oxidation of the compound] which results in increased expression of FBXW7-AS1 mRNA] which results in increased expression of FBXW7 mRNA (PMID 33656867)
- [[Ozone results in increased oxidation of the compound] which results in increased expression of FBXW7-AS1 mRNA] which results in increased expression of FBXW7 mRNA (PMID 33656867)
- [Hydroxyl Radical results in increased oxidation of the compound] which results in increased expression of FBXW7-AS1 mRNA (PMID 33656867)
- [Ozone results in increased oxidation of the compound] which results in increased expression of FBXW7-AS1 mRNA (PMID 33656867)
- [[Hydroxyl Radical results in increased oxidation of the compound] which results in increased expression of FHAD1-AS1 mRNA] which results in increased expression of FHAD1 mRNA (PMID 33656867)
- [[Ozone results in increased oxidation of the compound] which results in increased expression of FHAD1-AS1 mRNA] which results in increased expression of FHAD1 mRNA (PMID 33656867)
- [Hydroxyl Radical results in increased oxidation of the compound] which results in increased expression of FHAD1-AS1 mRNA (PMID 33656867)
- [Ozone results in increased oxidation of the compound] which results in increased expression of FHAD1-AS1 mRNA (PMID 33656867)
- [[Hydroxyl Radical results in increased oxidation of the compound] which results in decreased expression of FLNB-AS1 mRNA] which results in decreased expression of FLNB mRNA (PMID 33656867)
- [[Ozone results in increased oxidation of the compound] which results in decreased expression of FLNB-AS1 mRNA] which results in decreased expression of FLNB mRNA (PMID 33656867)
- [Hydroxyl Radical results in increased oxidation of the compound] which results in decreased expression of FLNB-AS1 mRNA (PMID 33656867)
- [Ozone results in increased oxidation of the compound] which results in decreased expression of FLNB-AS1 mRNA (PMID 33656867)
- [[Hydroxyl Radical results in increased oxidation of the compound] which results in increased expression of FLNC-AS1 mRNA] which results in increased expression of FLNC mRNA (PMID 33656867)
- [[Ozone results in increased oxidation of the compound] which results in increased expression of FLNC-AS1 mRNA] which results in increased expression of FLNC mRNA (PMID 33656867)
- [Hydroxyl Radical results in increased oxidation of the compound] which results in increased expression of FLNC-AS1 mRNA (PMID 33656867)
- [Ozone results in increased oxidation of the compound] which results in increased expression of FLNC-AS1 mRNA (PMID 33656867)
- [[Hydroxyl Radical results in increased oxidation of the compound] which results in decreased expression of FOXC2-AS1 mRNA] which results in decreased expression of FOXC2 mRNA (PMID 33656867)
- [[Ozone results in increased oxidation of the compound] which results in decreased expression of FOXC2-AS1 mRNA] which results in decreased expression of FOXC2 mRNA (PMID 33656867)
- [Hydroxyl Radical results in increased oxidation of the compound] which results in decreased expression of FOXC2-AS1 mRNA (PMID 33656867)
- [Ozone results in increased oxidation of the compound] which results in decreased expression of FOXC2-AS1 mRNA (PMID 33656867)
- [[Hydroxyl Radical results in increased oxidation of the compound] which results in increased expression of LINC01391 mRNA] which results in increased expression of FOXL2 mRNA (PMID 33656867)
- [[Hydroxyl Radical results in increased oxidation of the compound] which results in increased expression of GCC2-AS1 mRNA] which results in increased expression of GCC2 mRNA (PMID 33656867)
- [Hydroxyl Radical results in increased oxidation of the compound] which results in increased expression of GCC2-AS1 mRNA (PMID 33656867)
- [[Hydroxyl Radical results in increased oxidation of the compound] which results in increased expression of GK-AS1 mRNA] which results in increased expression of GK mRNA (PMID 33656867)
- [[Hydroxyl Radical results in increased oxidation of the compound] which results in increased expression of GK-IT1 mRNA] which results in increased expression of GK mRNA (PMID 33656867)
- [[Ozone results in increased oxidation of the compound] which results in increased expression of GK-AS1 mRNA] which results in increased expression of GK mRNA (PMID 33656867)
- [Hydroxyl Radical results in increased oxidation of the compound] which results in increased expression of GK-AS1 mRNA (PMID 33656867)
- [Ozone results in increased oxidation of the compound] which results in increased expression of GK-AS1 mRNA (PMID 33656867)
- [Hydroxyl Radical results in increased oxidation of the compound] which results in increased expression of GK-IT1 mRNA (PMID 33656867)
- [[Hydroxyl Radical results in increased oxidation of the compound] which results in decreased expression of GSN-AS1 mRNA] which results in decreased expression of GSN mRNA (PMID 33656867)
- [[Ozone results in increased oxidation of the compound] which results in decreased expression of GSN-AS1 mRNA] which results in decreased expression of GSN mRNA (PMID 33656867)
- [Hydroxyl Radical results in increased oxidation of the compound] which results in decreased expression of GSN-AS1 mRNA (PMID 33656867)
- [Ozone results in increased oxidation of the compound] which results in decreased expression of GSN-AS1 mRNA (PMID 33656867)
- [[Ozone results in increased oxidation of the compound] which results in decreased expression of HIF1A-AS1 mRNA] which results in decreased expression of HIF1A mRNA (PMID 33656867)
- [Ozone results in increased oxidation of the compound] which results in decreased expression of HIF1A-AS1 mRNA (PMID 33656867)
- [[Ozone results in increased oxidation of the compound] which results in decreased expression of HK2-DT mRNA] which results in decreased expression of HK2 mRNA (PMID 33656867)
- [Ozone results in increased oxidation of the compound] which results in decreased expression of HK2-DT mRNA (PMID 33656867)
- [[Ozone results in increased oxidation of the compound] which results in decreased expression of HMGN3-AS1 mRNA] which results in decreased expression of HMGN3 mRNA (PMID 33656867)
- [Ozone results in increased oxidation of the compound] which results in decreased expression of HMGN3-AS1 mRNA (PMID 33656867)
- [[Ozone results in increased oxidation of the compound] which results in decreased expression of HMMR-AS1 mRNA] which results in decreased expression of HMMR mRNA (PMID 33656867)
- [Ozone results in increased oxidation of the compound] which results in decreased expression of HMMR-AS1 mRNA (PMID 33656867)
- [[Ozone results in increased oxidation of the compound] which results in increased expression of HOXA10-AS mRNA] which results in increased expression of HOXA10 mRNA (PMID 33656867)
- [Ozone results in increased oxidation of the compound] which results in increased expression of HOXA10-AS mRNA (PMID 33656867)
- [[Reactive Oxygen Species results in increased oxidation of the compound] which results in increased expression of PICART1 mRNA] which results in decreased expression of HOXB4 mRNA (PMID 33656867)
- [[Hydroxyl Radical results in increased oxidation of the compound] which results in increased expression of HOXB-AS4 mRNA] which results in increased expression of HOXB9 mRNA (PMID 33656867)
- [Hydroxyl Radical results in increased oxidation of the compound] which results in increased expression of HOXB-AS4 mRNA (PMID 33656867)
- [[Hydroxyl Radical results in increased oxidation of the compound] which results in increased expression of HOXC13-AS mRNA] which results in increased expression of HOXC13 mRNA (PMID 33656867)
- [[Ozone results in increased oxidation of the compound] which results in increased expression of HOXC13-AS mRNA] which results in increased expression of HOXC13 mRNA (PMID 33656867)
- [Hydroxyl Radical results in increased oxidation of the compound] which results in increased expression of HOXC13-AS mRNA (PMID 33656867)
- [Ozone results in increased oxidation of the compound] which results in increased expression of HOXC13-AS mRNA (PMID 33656867)
- [[Reactive Oxygen Species results in increased oxidation of the compound] which results in increased expression of PINCR mRNA] which results in increased expression of IL1RL1 mRNA (PMID 33656867)
- [[Hydroxyl Radical results in increased oxidation of the compound] which results in decreased expression of INSIG1-DT mRNA] which results in decreased expression of INSIG1 mRNA (PMID 33656867)
- [Hydroxyl Radical results in increased oxidation of the compound] which results in decreased expression of INSIG1-DT mRNA (PMID 33656867)
- [[Hydroxyl Radical results in increased oxidation of the compound] which results in increased expression of PICART1 mRNA] which results in decreased expression of ITGA3 mRNA (PMID 33656867)
- [[Ozone results in increased oxidation of the compound] which results in increased expression of PICART1 mRNA] which results in decreased expression of ITGA3 mRNA (PMID 33656867)

Compound: dimethylselenide (MeSH C013503)
